OYE3 (SGD:S000006092)
GO-CAM causal activity model. Organism: Saccharomyces cerevisiae S288C.

Annotated activities:
- OYE3 has NADPH dehydrogenase activity [PMID 7836424]
- OYE3 acts in apoptotic process [PMID 17897954]
Other statements:
- OYE3 has no recorded location [GO_REF:0000015]